Gluten-reactive B cells and transglutaminase 2-reactive B cells, activation
Key event 2256, AOP-Wiki

Level of organisation: Cellular
Cell type: B cell
Organ: duodenum
Component: process B cell activation involved in immune response (GO:0002312), object B cell (CL:0000236), action occurrence
Upstream events: Gluten-reactive CD4+ T cells, activation
Downstream events: Intestinal barrier, disruption
Taxa (evidence): human
Life stages: All life stages
Sex: Unspecific

Part of:
- Gluten-driven immune activation leading to celiac disease in genetically predisposed individuals (AOP 524, as key event)

How it works:
B cells specific to tissue transglutaminase 2 (TG2) are activated in a CD4+ T-cell-dependent manner. Gluten-specific T cells, once activated, provide the necessary "help" to TG2-reactive B cells, facilitating their activation and differentiation into plasma cells that produce anti-TG2 antibodies in the lamina propria (Di Niro et al., 2012). TG2-specific B cells appear to undergo limited affinity maturation, even under chronic antigen exposure, suggesting that their activation relies on naive B cells and is sustained by ongoing gluten exposure (Di Niro et al., 2012; Steinsbo et al., 2014). The crosslinking of TG2 with B-cell receptors (BCRs) may lower the activation threshold for naive TG2-specific B cells, enhancing their activation and subsequent proliferation. This contributes to the high abundance of plasma cells secreting anti-TG2 antibodies, creating a feedback loop that further amplifies antigen presentation to T cells (Di Niro et al., 2012).
Mechanistic Insights
The selection of high-affinity B cells during affinity maturation depends on peptide presentation to T cells. Evidence from Di Niro et al. (2012) supports the necessity of T-cell help, as mutations reducing affinity were linked to a loss of function. B cells engineered to express anti-TG2 BCRs were shown to process and present TG2-gliadin complexes, activating gluten-specific T cells derived from celiac patients, confirming a T-cell-dependent model for antibody generation (Sollid et al., 1997; Sollid et al., 2002; Di Niro et al., 2012).
Further insights by Fleur du Pré et al. (2020) reveal that while most autoreactive B cells are typically removed or silenced through central and peripheral tolerance mechanisms, in celiac disease these controls fail. Anti-TG2 B cells survive and produce autoantibodies when T-cell help is available. These autoreactive B cells act as antigen-presenting cells (APCs), driving the anti-gluten T-cell response, creating an amplification loop central to disease pathogenesis.
Failure of Tolerance Mechanisms
In healthy individuals, autoreactive B cells are controlled through receptor editing, apoptosis, or anergy (Gay et al., 1993; Tiegs et al., 1993; Nemazee and Bürki, 1989; Goodnow et al., 1988). However, in celiac disease, TG2-reactive B cells escape these mechanisms. Some autoreactive B cells may remain "ignorant" in the absence of sufficient antigenic stimulation but become pathogenic when gluten-derived peptides and TG2 form complexes. This failure enables both TG2- and gluten-reactive B cells to survive and contribute to the disease state (Fleur du Pre et al 2020).

How it is measured or detected:
B cell activation can be evaluated by measuring the generation of monoclonal antibodies. Single plasma cells can be isolated from intestinal biopsies and cultured or sorted with gluten peptide tetramers. The resulting monoclonal antibodies can be analyzed for their reactivity to gluten and TG2 antigens, by ELISA or AlphaLISA​ (Di Niro et al., 2012). Alternatively, fluorescently labeled peptides (e.g., biotinylated gliadin peptides) can be used in flow cytometry to sort and analyze gluten-specific IgA+ plasma cells, allowing for the detection and characterization of B cell activation in celiac lesions​ (Di Niro et al., 2012).

Taxonomic applicability:
Activation of B cells specific to tissue transglutaminase 2 (TG2) are well documented in humans. Although Irish setter can develop partial lymphocyte infiltration in response to wheat diet, it is not a CD4 T cell mediated disease. Monkeys can produce anti gliadins IgA and IgG but the levels of these antibodies do not change with removal or reintroduction of dietary gluten. In mice there is a clear antibody response to TG, but not in a gluten dependent way (Marietta et al., 2011).

References:
-
Arentz-Hansen H, Körner R, Molberg Ø, Quarsten H, Vader W, Kooy YMC, Lundin KEA, Koning F, Roepstorff P, Sollid LM, McAdam S. (2000). The intestinal T cell response to α-gliadin in adult celiac disease is focused on a single deamidated glutamine targeted by tissue transglutaminase. J Exp Med. 191:603-612.
-
Di Niro R, Mesin L, Zheng NY, Stamnaes J, Morrissey M, Lee JH, Huang M, Iversen R, du Pré MF, Qiao SW, Lundin KE, Wilson PC, Sollid LM. (2012). High abundance of plasma cells secreting transglutaminase 2-specific IgA autoantibodies with limited somatic hypermutation in celiac disease intestinal lesions. Nat Med. 18:441-445.
-
du Pré MF, Blazevski J, Dewan AE, Stamnaes J, Kanduri C, Sandve GK, Johannesen MK, Lindstad CB, Hnida K, Fugger L, Melino G, Qiao SW, Sollid LM. (2020). B cell tolerance and antibody production to the celiac disease autoantigen transglutaminase 2. J Exp Med. Feb 3;217(2):e20190860. doi: 10.1084/jem.20190860.
-
Fallang LE, Bergseng E, Hotta K, Berg-Larsen A, Kim CY, Sollid LM. (2009). Differences in the risk of celiac disease associated with HLA-DQ2.5 or HLA-DQ2.2 are related to sustained gluten antigen presentation. Nat Immunol. 10:1096-1101.
-
Gay D, Saunders T, Camper S, and Weigert M. (1993). Receptor editing: an approach by autoreactive B cells to escape tolerance. J. Exp. Med. 177:999–1008. 10.1084/jem.177.4.999
-
Goodnow CC, Crosbie J, Adelstein S, Lavoie TB, Smith-Gill SJ, Brink RA, Pritchard-Briscoe H, Wotherspoon JS, Loblay RH, Raphael K. (1988). Altered immunoglobulin expression and functional silencing of self-reactive B lymphocytes in transgenic mice. Nature. 334:676–682. 10.1038/334676a0
-
Lundin KE, Scott H, Hansen T, Paulsen G, Halstensen TS, Fausa O, Thorsby E, Sollid LM. (1993). Gliadin-specific, HLA-DQ(alpha 10501,beta 10201) restricted T cells isolated from the small intestinal mucosa of celiac disease patients. J Exp Med. 178:187-196.
-
Marietta EV, David CS, Murray JA. (2011). Important lessons derived from animal models of celiac disease. Int Rev Immunol. Aug;30(4):197-206. doi: 10.3109/08830185.2011.598978.
-
Nemazee DA, and Bürki K. (1989). Clonal deletion of B lymphocytes in a transgenic mouse bearing anti-MHC class I antibody genes. Nature. 337:562–566. 10.1038/337562a0
-
Sollid LM, Molberg O, McAdam S, Lundin KE. (1997). Autoantibodies in coeliac disease: tissue transglutaminase--guilt by association?. Gut
Dec;41(6):851-2. doi: 10.1136/gut.41.6.851.
-
Sollid LM. (2002). Coeliac disease: dissecting a complex inflammatory disorder. Nat Rev Immunol. 2:647–655.
-
Steinsbø Ø, Henry Dunand CJ, Huang M, Mesin L, Salgado-Ferrer M, Lundin KE, Jahnsen J, Wilson PC, Sollid LM. (2014). Restricted VH/VL usage and limited mutations in gluten-specific IgA of coeliac disease lesion plasma cells. Nat Commun. 5:4041.
-
Tiegs SL, Russell DM, and Nemazee D. (1993). Receptor editing in self-reactive bone marrow B cells. J. Exp. Med. 177:1009–1020. 10.1084/jem.177.4.1009
-
Vader W, Kooy Y, van Veelen P, de Ru A, Harris D, Benckhuijsen W, Pena S, Mearin L, Drijfhout JW, Koning F. (2002). The gluten response in children with recent onset celiac disease. A highly diverse response towards multiple gliadin and glutenin-derived peptides. Gastroenterology. 122:1729-1737.
-
van de Wal Y, Kooy Y, van Veelen P, Pena S, Mearin L, Papadopoulos G, Koning F. (1998). Small intestinal T cells of celiac disease patients recognize a natural pepsin fragment of gliadin. Proc Natl Acad Sci U S A. 95:10050-10054.